Sulfamethazine
Mesocricetus auratus, Comparative Toxicogenomics Database, MeSH D013418

Interactions in context:
- NAT1 protein results in increased acetylation of Sulfamethazine (PMID 16482518)
